ANKRD49
Organism: Homo sapiens
Identifier: Q8WVL7
Protein name: Ankyrin repeat domain-containing protein 49

Regulation collected from pathway and interaction resources:
STAT6 (Signal transducer and activator of transcription 6) regulates transcription of ANKRD49 [PAZAR; PMID 21828071]
Binding partners, no direction known: FKBPL [HINT, HuRI, IntAct, Lit-BM-17; PMID 33961781, 25036637, 32296183]; HIF1AN [HINT, IntAct; PMID 17003112, 29426014, 33961781]; SMARCD1 [HuRI, IntAct; PMID 32296183]

Intercellular roles and location: intracellular